TERF1 (telomeric repeat binding factor 1)
Homo sapiens, PhosphoSitePlus regulatory sites

Protein type: DNA-binding
UniProt: P54274

Modified sites with a known effect (10):
- S114 phosphorylation: AIIHGLSsLTACQLR | domain TRF | function: protein stabilization; molecular association, regulation | protein binding: TINF2 (induced); FBXO4 (disrupted) | note: Increased Interaction with Tin2, Increased cell survival and telomere protection | PMID 28216227
- T122 phosphorylation: LTACQLRtIYICQFL | domain TRF | function: protein stabilization; molecular association, regulation; intracellular localization | protein binding: TRF1 (induced); CK2B (induced) | other binding: DNA (induced) | note: regulates telomere length ; PinX1 stabilizes T122A mutant and allows binding to telomeres. | PMID 18347021; 24415760
- S219 phosphorylation: SKLLMIIsQKDTFHS | domain TRF | process: apoptosis, inhibited | PMID 11375976
- T271 phosphorylation: VESKRTRtITSQDKP | function: molecular association, regulation | process: cell cycle regulation | other binding: DNA (induced) | note: suppress telomerase-dependent telomere lengthening,  phosphorylation on T271 is necessary for formation ALT-associated PML bodies (APBs) | PMID 27841304
- T273 phosphorylation: SKRTRTItSQDKPSG | function: protein stabilization; molecular association, regulation; phosphorylation | process: carcinogenesis, induced; chromatin organization, altered; cell growth, induced; transcription, inhibited | other binding: DNA (induced) | note: binds telomeric DNA, inhibits CHK phosphorylation | PMID 33690611
- T344 phosphorylation: KKERRVGtPQSTKKK | function: phosphorylation | note: stimulates phosphorylation of residue S435 | PMID 18625707
- T358 phosphorylation: KKESRRAtESRIPVS | function: protein stabilization; molecular association, regulation; phosphorylation | process: carcinogenesis, induced; chromatin organization, altered; cell growth, induced; transcription, inhibited | other binding: DNA (induced) | note: binds telomeric DNA, inhibits CHK phosphorylation | PMID 33690611
- S367 phosphorylation: SRIPVSKsQPVTPEK | function: protein degradation; molecular association, regulation; intracellular localization | other binding: DNA (disrupted) | note: regulates telomere length and stability; lower telomere association across all phases of the cell cycle, elevated level of telomerase recruitment in G1 and G2/M phases | PMID 22266654; 26586433
- T371 phosphorylation: VSKSQPVtPEKHRAR | function: protein stabilization; molecular association, regulation; intracellular localization; phosphorylation | process: cell cycle regulation; carcinogenesis, induced; DNA repair, induced; chromatin organization, altered; apoptosis, induced | protein binding: H2AX (induced); 53BP1 (induced) | other binding: DNA (induced); DNA (disrupted) | PMID 18625707; 21712819; 23997120; 27185864; 36140400
- S435 phosphorylation: KKLKLISsDSED___ | process: apoptosis, induced | other binding: DNA (induced) | note: enhances binding of TRF1 to telomeric DNA in vivo and in vitro; regulated by phosphorylation of sites T344 and T371 by Cdc2 | PMID 18625707
